A drug

Properties:
Formula: C5H4N4S. H2O
Exact mass: 170.0262
Mol weight: 170.20

Efficacy:
Antineoplastic, Antimetabolite

Diseases:
Acute lymphoblastic leukemia

Targets:
HPRT1

Pathways of the targets:
Purine metabolism (hsa00230)

Class:
Antineoplastic
DG02018  Antimetabolite
DG01958  Nucleic acid derivative, antineoplastic

This drug is Mercaptopurine (USP).
KEGG drug D00161
Also called: Mercaptopurine hydrate (JP19); Purinethol (TN); Purixan (TN)

Classification:
Anatomical Therapeutic Chemical (ATC) classification > L ANTINEOPLASTIC AND IMMUNOMODULATING AGENTS > L01 ANTINEOPLASTIC AGENTS > L01B ANTIMETABOLITES > L01BB Purine analogues > L01BB02 Mercaptopurine
USP drug classification > Antineoplastics > Antimetabolites > Mercaptopurine
Therapeutic category of drugs in Japan > 4  Agents affecting cellular function > 42  Antineoplastics > 422  Antimetabolites > 4221  Mercaptopurines
Drug groups > Antineoplastic > DG02018  Antimetabolite > DG01958  Nucleic acid derivative, antineoplastic > DG00683  Mercaptopurine
Target-based classification of drugs > Enzymes > Transferases (EC2) > Pentosyltransferases > HPRT1
Drugs listed in the Japanese Pharmacopoeia > Chemicals
New drug approvals in Europe [br08329.html] > European public assessment reports (EPAR) authorised medicine
Pharmacogenomic biomarkers [br08341.html] > Polymorphisms and mutations affecting drug response

Comment:
Therapeutic category: 4221
ATC code: L01BB02
Chemical structure group: DG00683
Product (DG00683): D00161<JP/US>

Cross-references:
CAS: 6112-76-1
PubChem: 7847229
ChEBI: 31822
LigandBox: D00161
J-GLOBAL: J237.458G
